Organism: Homo sapiens
General function: Involved in calcium ion binding
Specific function: Troponin is the central regulatory protein of striated muscle contraction. Tn consists of three components:Tn-I which is the inhibitor of actomyosin ATPase, Tn-T which contains the binding site for tropomyosin and Tn-C. The binding of calcium to Tn-C abolishes the inhibitory action of Tn on actin filaments
Domains: efhand (PF00036)

## Pathways
Acebutolol Action Pathway (SMP00296); Alprenolol Action Pathway (SMP00297); Amiodarone Action Pathway (SMP00665); Amlodipine Action Pathway (SMP00376); Arbutamine Action Pathway (SMP00664); Atenolol Action Pathway (SMP00298); Betaxolol Action Pathway (SMP00299); Bevantolol Action Pathway (SMP00668); Bisoprolol Action Pathway (SMP00300); Bopindolol Action Pathway (SMP00657); Bupranolol Action Pathway (SMP00670); Carteolol Action Pathway (SMP00658); Carvedilol Action Pathway (SMP00367); Diltiazem Action Pathway (SMP00359); Disopyramide Action Pathway (SMP00325); Dobutamine Action Pathway (SMP00662); Epinephrine Action Pathway (SMP00661); Esmolol Action Pathway (SMP00301); Felodipine Action Pathway (SMP00377); Flecainide Action Pathway (SMP00331); Fosphenytoin (Antiarrhythmic) Action Pathway (SMP00326); Ibutilide Action Pathway (SMP00332); Isoprenaline Action Pathway (SMP00663); Isradipine Action Pathway (SMP00378); Labetalol Action Pathway (SMP00368); Levobunolol Action Pathway (SMP00666); Lidocaine (Antiarrhythmic) Action Pathway (SMP00328); Metipranolol Action Pathway (SMP00667); Metoprolol Action Pathway (SMP00302); Mexiletine Action Pathway (SMP00329); Muscle/Heart Contraction (SMP00588); Nadolol Action Pathway (SMP00303); Nebivolol Action Pathway (SMP00366); Nifedipine Action Pathway (SMP00379); Nimodipine Action Pathway (SMP00380); Nisoldipine Action Pathway (SMP00381); Nitrendipine Action Pathway (SMP00382); Oxprenolol Action Pathway (SMP00304); Penbutolol Action Pathway (SMP00305); Phenytoin (Antiarrhythmic) Action Pathway (SMP00327); Pindolol Action Pathway (SMP00306); Practolol Action Pathway (SMP00669); Procainamide (Antiarrhythmic) Action Pathway (SMP00324); Propranolol Action Pathway (SMP00307); Quinidine Action Pathway (SMP00323); Sotalol Action Pathway (SMP00660); Timolol Action Pathway (SMP00659); Tocainide Action Pathway (SMP00330); Verapamil Action Pathway (SMP00375)

## Associated metabolites
Calcium (PMID 21250664, 21035455, 20801130, 20371872); Felodipine (PMID 3178884, 10592235)

## Gene Ontology
Function: cation binding; metal ion binding; binding; calcium ion binding; ion binding

## References
PMID 15489334, PMID 11780052, PMID 3166492, PMID 2373703, PMID 978749

Protein: Troponin C, skeletal muscle (gene TNNC2, UniProt P02585, HMDBP08058, locus 20q12-q13.11)